# FUBP3 (far upstream element binding protein 3)

Organism: Homo sapiens
Source: CollecTRI2
Regulator class: other regulator or complex
Content: signed links from curated resources and from text mining of abstracts (ExTRI2); counts in brackets are statements of an increase or a decrease

Activated targets (1):
- MYC (MYC proto-oncogene, bHLH transcription factor): GOA; PMID 19087307

Targets with no sign in the literature, given a positive sign by the database's default rules (1):
- FGF9 (fibroblast growth factor 9): TRRUST, NTNU Curated; PMID 21252297
